MNXR205488: reaction in the MetaNetX namespace

Reaction: acetyl-CoA (MNXM1104266) + heptanoyl-CoA (MNXM1104615) + 4 H(+) (MNXM1) = 3-Oxononanoyl-CoA (MNXM1554623) + CoA (MNXM727276)
Mass and charge balanced.

The same reaction in each source database:
- VMH HMR_3197: Coenzyme A + 3-Oxononanoyl Coenzyme A => Acetyl-CoA + Heptanoyl-CoA
